Organism: Homo sapiens

Ligands in cell-cell communication lists:
1. [this receptor] (Protocadherin gamma-A4): listed by CellChatDB v2, ConnectomeDB2025; PCDH signalling; cell-cell contact; inferred from the human pair; PMID 35253643, 32694982, 25171406
2. PCDHA10 (Protocadherin alpha-10): listed by NicheNet v2
3. PCDHA2 (Protocadherin alpha-2): listed by NicheNet v2

Receptor: PCDHGA4
Protein name: Protocadherin gamma-A4